Reaction: 1,2-dioctadec-9-12-dienoyl-sn-glycerol 3-phosphate (MNXM147354) + CoA (MNXM727276) = 1-octadec-9-12-dienoyl-sn-glycerol 3-phosphate (MNXM147683) + (9Z,12Z)-octadecadienoyl-CoA (MNXM735506)
Not balanced or not checked.
Compounds:
- 1,2-dioctadec-9-12-dienoyl-sn-glycerol 3-phosphate (MNXM147354; biggM:pa182_9_12)
- CoA (MNXM727276; chebi:57287), C21H32N7O16P3S, charge -4, SMILES CC(C)(COP(=O)([O-])OP(=O)([O-])OC[C@H]1O[C@@H](N2C=NC3=C2N=CN=C3N)[C@H](O)[C@@H]1OP(=O)([O-])[O-])[C@@H](O)C(=O)NCCC(=O)NCCS
- 1-octadec-9-12-dienoyl-sn-glycerol 3-phosphate (MNXM147683; biggM:1odec912eg3p)
- (9Z,12Z)-octadecadienoyl-CoA (MNXM735506; chebi:57383), C39H62N7O17P3S, charge -4, SMILES CCCCC/C=C\C/C=C\CCCCCCCC(=O)SCCNC(=O)CCNC(=O)[C@H](O)C(C)(C)COP(=O)([O-])OP(=O)([O-])OC[C@H]1O[C@@H](N2C=NC3=C2N=CN=C3N)[C@H](O)[C@@H]1OP(=O)([O-])[O-]

The same reaction in each source database:
- BiGG: Coenzyme A + 1,2-dioctadec-9-12-dienoyl-sn-glycerol 3-phosphate = 1-octadec-9-12-dienoyl-sn-glycerol 3-phosphate + Linoleic coenzyme A

Names: 1-(9Z,12Z)-octadecadienoyl-sn-glycerol-3-phosphate O-acyltransferase (18:2(9Z,12Z)) (CoA Substrate)

Source identifiers: BiGG AGPATCOA_LNA_LNA_c
MetaNetX MNXR154479
